MNXR169884: asparagine--oxo-acid transaminase

Reaction: 2-oxosuccinamate (MNXM1091726) + L-glutamate (MNXM741173) = L-asparagine (MNXM1107821) + 2-oxoglutarate (MNXM1368744)
Mass and charge balanced.
Compounds:
- 2-oxosuccinamate (MNXM1091726; chebi:57735), C4H4NO4, charge -1, SMILES NC(=O)CC(=O)C(=O)[O-]
- L-glutamate (MNXM741173; chebi:29985), C5H8NO4, charge -1, SMILES [NH3+][C@@H](CCC(=O)[O-])C(=O)[O-]
- L-asparagine (MNXM1107821; chebi:58048), C4H8N2O3, charge 0, SMILES NC(=O)C[C@H]([NH3+])C(=O)[O-]
- 2-oxoglutarate (MNXM1368744; chebi:16810), C5H4O5, charge -2, SMILES O=C([O-])CCC(=O)C(=O)[O-]
EC numbers: 2.6.1.14 (asparagine--oxo-acid transaminase)

The same reaction in each source database:
- Rhea 52528: L-asparagine + 2-oxoglutarate = 2-oxosuccinamate + L-glutamate
